Organism: Escherichia coli str. K-12 substr. MG1655
Source: Abasy Atlas
Method: natural decomposition of the regulatory network into locally independent modules

Genes:
- aaeA: hydroxylated, aromatic carboxylic acid efflux transporter - putative membrane fusion protein
- aaeB: hydroxylated, aromatic carboxylic acid efflux transporter - putative membrane subunit
- aaeR: quorum sensing transcriptional regulator of LYSR-type
- aaeX: hypothetical protein

Regulatory module: Module M48: DNA-templated transcription, initiation
Enriched processes: DNA-templated transcription, initiation (GO:0006352, q = 3.9e-02); transport (GO:0006810, q = 9.7e-03); carboxylic acid transport (GO:0046942, q = 9.3e-05)
